Pathway: glutathione biosynthesis
Organism: Streptococcus mutans serotype c (strain ATCC 700610 / UA159)

Class: Sulfur metabolism

Sub-pathway: glutathione from L-cysteine and L-glutamate
Step 1 of 2: Glutathione biosynthesis bifunctional protein GshAB, gene gshAB (SMU_267c), UniProt Q8DW15, EC 6.3.2.2, 6.3.2.3
  L-cysteine + L-glutamate + ATP = gamma-L-glutamyl-L-cysteine + ADP + phosphate + H(+) [RHEA:13285]
  gamma-L-glutamyl-L-cysteine + glycine + ATP = glutathione + ADP + phosphate + H(+) [RHEA:13557]
  Cofactors: Mg(2+), Mn(2+)
  Function: Synthesizes glutathione from L-glutamate and L-cysteine via gamma-L-glutamyl-L-cysteine.
  Evidence for the pathway: by sequence model
Step 2 of 2: Glutathione biosynthesis bifunctional protein GshAB, gene gshAB (SMU_267c), UniProt Q8DW15, EC 6.3.2.2, 6.3.2.3
  L-cysteine + L-glutamate + ATP = gamma-L-glutamyl-L-cysteine + ADP + phosphate + H(+) [RHEA:13285]
  gamma-L-glutamyl-L-cysteine + glycine + ATP = glutathione + ADP + phosphate + H(+) [RHEA:13557]
  Cofactors: Mg(2+), Mn(2+)
  Evidence for the pathway: by sequence model
